Pathway figure: Interaction between nitrous oxide and vitamin B12 metabolic functions
Paper: Recreational Nitrous Oxide Misuse: Anaesthetic Challenges and Perioperative Complications Including Airway Burns and Neurological Sequelae. Alexander Muacevic, et al. Cureus. 2025 Aug 1;17(8). PMC12399799, F1

Caption: (A) Methionine synthase (MS) converts homocysteine to methionine, and 5-methyltetrahydrofolate (methyl-THF) to tetrahydrofolate (THF). Methylcobalamin (the methyl form of vitamin B12) is an essential coenzyme in this process. Nitrous oxide (N2O) quickly and irreversibly oxidises the cobalt atom of methylcobalamin, rendering it inactive. The resulting inhibition of MS impairs folate activity and MS, which are essential for DNA production and myelin integrity. It also leads to an increase in homocysteine. MS inhibition largely underlies the neurotoxicity of N2O.(B) Methylmalonyl-CoA mutase (MCM) converts methylmalonyl-CoA to succinyl-CoA, which then enters the Krebs cycle. Adenosylcobalamin (Ado-B12; the adenosyl form of vitamin B12) is a cofactor for MCM. Prolonged use of N2O impairs the activity of MCM by unclear mechanisms. This increases methylmalonic acid concentration, which can be measured as a biomarker in patients with neurotoxicity secondary to N2O use.Note: White boxes = enzymes; green boxes = coenzymes of vitamin B12; red jagged circles = inhibition of enzyme activity; red “X” = interruption of the metabolic pathway.Image credit: De Halleux and Juurlink (2023) [2], under CC BY-NC-ND 4.0 licence.
